Swimming behavior enabled by panx1b Drer
GO-CAM causal activity model. Organism: Danio rerio.

Activities:
1. activity of panx1b [PMID 34769181]
   is causally upstream of or within swimming behavior [PMID 34769181]

2. activity of panx1b [PMID 34769181]
   is causally upstream of or within detection of light stimulus involved in visual perception [PMID 34769181]

Gene products: panx1b